A biochemical reaction

Equation
5-PP-InsP5 + H2O <=> Phytic acid + Orthophosphate

Compounds
- H2O (C00001, H2O)
- Orthophosphate (C00009, H3PO4)
- Phytic acid (C01204, C6H18O24P6)
- 5-PP-InsP5 (C11526, C6H19O27P7)

Substrate-product pairs
- Phytic acid / 5-PP-InsP5 (RC00002)

The reaction described above: 5-diphosphoinositol pentakisphosphate diphosphohydrolase
KEGG reaction R05779

Enzymes
- diphosphoinositol-polyphosphate diphosphatase (EC 3.6.1.52)

Comment
- see R05777

Cross-references
- RHEA: 22387
